Regulator: ESCRT-III
Type: complex
Organism: Homo sapiens
Identifier: SIGNOR-C379
Members: CHMP2A, CHMP1B, CHMP7, CHMP4C, CHMP6, CHMP4A, CHMP4B, CHMP1A, CHMP5, CHMP2B, CHMP3

Targets:
1. ESCRT-III (complex) up-regulates Cytoskeleton_organization (phenotype) (indirect). PMID 26775243
2. ESCRT-III (complex) up-regulates Membrane_fusion (phenotype) (indirect). PMID 22361144, PMID 26775243
3. ESCRT-III (complex) up-regulates Multivesicular_body_assembly (phenotype) (indirect). PMID 22361144
4. ESCRT-III (complex) up-regulates Viral_budding (phenotype) (indirect). PMID 26775243